EC 2.4.1.222: O-fucosylpeptide 3-beta-N-acetylglucosaminyltransferase (BRENDA) (part 2 of 2)
Reaction: transfers a beta-D-GlcNAc residue from UDP-D-GlcNAc to the fucose residue of a fucosylated protein acceptor

Pasek, M.; Ramakrishnan, B.; Boeggeman, E.; Mercer, N.; Dulcey, A.E.; Griffiths, G.L.; Qasba, P.K. The N-acetyl-binding pocket of N-acetylglucosaminyltransferases also accommodates a sugar analog with a chemical handle at C2 (2012), Glycobiology, 22, 379-388.
Organisms: Homo sapiens
Substrates and products: MFng transfers GlcNAc in beta1-3-linkage to O-fucose residues present on the EGF repeats. Free MFng shows a specific activity with fucose and with 4 mM 4-nitrophenyl-2-fucose as acceptors. Transfer of C2-keto-glucose to fucose residues on EGF repeat from factor VII by the hum-MFng, substrate specificity, overview; [factor VII]-fucose + UDP-alpha-D-N-acetylglucosamine -> [factor VII]-(3-O-beta-D-N-acetylglucosaminyl)fucose + UDP (residues on EGF repeat from factor VII); [factor VII]-fucose + UDP-alpha-N-acetyl-2-amino-2-deoxy-D-glucose -> [factor VII]-(3-O-beta-D-N-acetylglucosaminyl)fucose + UDP (residues on EGF repeat from factor VII)
Specific activity: free MFng shows a specific activity of 0.5 pmol/min/mg of protein with 100 mM fucose as an acceptor and 0.6 pmol/min/mg of protein with 4 mM 4-nitrophenyl-2-fucose as an acceptor
Subunits: x * 53000, recombinant galectin-1-hum-MFng fusion protein, SDS-PAGE, x * 33000, recombinant detagged MFng, SDS-PAGE
Molecular weight: 33000 Da (x * 53000, recombinant galectin-1-hum-MFng fusion protein, SDS-PAGE, x * 33000, recombinant detagged MFng, SDS-PAGE); 53000 Da (x * 53000, recombinant galectin-1-hum-MFng fusion protein, SDS-PAGE, x * 33000, recombinant detagged MFng, SDS-PAGE)
Cloning: expression of MFeng as soluble protein in fusion with galectin-1 from pLgals1-hum-MFng in Escherichia coli Rosetta (DE3) pLysS
Purification: recombinant fusion protein galectin-1-hum-MFng from Escherichia coli strain Rosetta (DE3) pLysS, the fusion protein is cleaved with Tev protease to release the MFng protein, further purification by UDP-agarose chromatography
Names used: beta1,3-N-acetylglucosaminyltransferase-2; Maniac Fringe; MFng

Hou, X.; Tashima, Y.; Stanley, P. Galactose differentially modulates Lunatic and Manic Fringe effects on Delta1-induced NOTCH signaling (2012), J. Biol. Chem., 287, 474-483.
Organisms: Mus musculus
Protein: genes lfng and mfng
Natural substrates and products: LFNG, Lunatic Fringe, and MFNG, Manic Fringe, transfer N-acetylglucosamine (GlcNAc) to O-fucose attached to EGF-like repeats of NOTCH receptors; [Notch]-fucose + UDP-alpha-D-N-acetylglucosamine -> [Notch]-(3-O-beta-D-N-acetylglucosaminyl)fucose + UDP
Metals and ions: Mn2+ (required)
Activators (+): D-galactose (Gal is required for the enhancement of Notch signaling by LFNG, whereas Gal inhibits the enhancement of DLL1-induced NOTCH signaling by MFNG)
Inhibitors (-): D-galactose (Gal is required for the enhancement of Notch signaling by LFNG, whereas Gal inhibits the enhancement of DLL1-induced NOTCH signaling by MFNG)
Function: malfunction (the NOTCH signaling effect through MFNG is abolished by a DDD to DDA mutation in MFNG that inactivates its GlcNAc transferase activity); physiological function (LFNG and MFNG are both required for the optimal generation of MZB cells in spleen consistent with a synergistic action on Notch. Differential modification of EGF repeats on Notch by LFNG versus MFNG: MFNG promotes DLL1-induced NOTCH signaling better in the absence of Gal than in its presence, the effect is reversed in Lec8 cells corrected by expression of a UDP-Gal transporter cDNA. MFNG activity is required to enhance DLL1-induced Notch signaling in Lec8 cells. In co-culture Notch signaling assays, LFNG generally enhances DLL1-induced Notch signaling, but not in either Lec8 or Lec20 CHO mutants lacking Gal on O-fucose glycans. LFNG generally inhibits JAG1-induced Notch signaling, but in mutant CHO cells that do not add galactose to the GlcNAc transferred by Fringe, JAG1-induced Notch signaling is not inhibited by LFNG or MFNG, roles for Gal in LFNG and MFNG modulation of DLL1-induced Notch signaling in CHO cells, overview)
Source tissue: spleen
Variants: a DDD to DDA mutation inactivates MFNG GlcNAc transferase activity
pH optimum: 6.8 (assay at)
Temperature optimum: 37 °C (assay at)
Cloning: genes lfng and mfng, expression in wild-type CHO cells, in Lec1.3C, Lec2.6A, Lec8.3D, and Lec20.15C CHO glycosylation mutant lines, and in Lec8 and Lec20 CHO mutant lines
Names used: LFNG; Lunatic Fringe; Manic fringe; MFng

Visan, I.; Yuan, J.S.; Liu, Y.; Stanley, P.; Guidos, C.J. Lunatic Fringe enhances competition for delta-like Notch ligands but does not overcome defective pre-TCR signaling during thymocyte beta-selection in vivo (2010), J. Immunol., 185, 4609-4617.
Organisms: Mus musculus
Protein: gene lfng
Function: malfunction (Lfng modification of EGF12 in the Notch1 ligand-binding domain contributes to, but is not solely responsible for, the cell-nonautonomous inhibition of T cell development caused by transgenic Lfng expression in double-positive thymocytes. O-fucose site in the Notch1 ligand binding domain is partly responsible for the effects of Lfng overexpression); physiological function (Notch1 activation by Delta-like Notch ligands is essential to induce T cell commitment and to suppress B cell development from thymus-seeding progenitors. Thymus-seeding progenitor competition for Delta-like ligand DL4 is critically regulated by Lunatic Fringe, which glycosylates epidermal growth factor repeats in the Notch1 extracellular domain to enhance binding avidity for Delta-like ligands. Notch1 activation is also essential for the process of beta-selection, which drives TCRbeta+ CD4/CD8 double-negative 3 precursors to proliferate and generate a large pool of CD4/CD8 double-positive thymocytes. Lunatic Fringe enhances competition for delta-like Notch ligands but does not overcome defective pre-TCR signaling during thymocyte beta-selection in vivo, importance of Lfng-Notch1 interactions in regulating competition of preselection and postselection DN3 thymocytes for DL ligands in vivo, overview. Transgenic Lfng confers a competitive advantage to wild-type but not Rag2-/- DN3 thymocytes. Lfng improves the competitive fitness of Lck-deficient and Ptcra-deficient DN3beta thymocytes)
Source tissue: spleen; thymocyte
Cloning: Lfng overexpression in transgenic mouse model
Names used: LFNG; Lunatic Fringe

Kato, T.M.; Kawaguchi, A.; Kosodo, Y.; Niwa, H.; Matsuzaki, F. Lunatic fringe potentiates Notch signaling in the developing brain (2010), Mol. Cell. Neurosci., 45, 12-25.
Organisms: Mus musculus
Protein: gene lfng
Natural substrates and products: [Notch]-fucose + UDP-alpha-D-N-acetylglucosamine -> [Notch]-(3-O-beta-D-N-acetylglucosaminyl)fucose + UDP (Fringe genes encode beta-1,3-N-acetyl-glucosaminyltransferases, which elongate O-fucose on the EGF repeat of Notch and its ligands)
Substrates and products: [Notch]-fucose + UDP-alpha-D-N-acetylglucosamine -> [Notch]-(3-O-beta-D-N-acetylglucosaminyl)fucose + UDP
Function: malfunction (Lfng depletion does not affect the balance between neuronally committed cells and selfrenewing progenitors, irrespective of the cell density of Lfng-depleted cells, and causes no obvious defects in brain development, but in vivo overexpression of Lfng shows that it strongly augments Notch signaling mediated by Delta-like 1 but not Jagged 1, phenotypes, overview); physiological function (Notch signaling is essential for the self-renewal of mammalian neural progenitor cells. A variety of mechanisms modulate Notch signaling to balance the self-renewal and differentiation of progenitor cells. Fringe is a major Notch regulator and promotes or suppresses Notch signaling, depending on the Notch ligands. Lfng potentiates Notch signaling cell autonomously in neural progenitor cells of developinmg brain. Lfng and Notch intracellular domain affect embryonic self-renewing progenitor cell identity and cell proliferation in a similar way)
Source tissue: brain (in the developing brain, Lfng is expressed in self-renewing progenitors)
Names used: beta-1,3-N-acetyl-glucosaminyltransferase; LFNG; Lunatic Fringe

Gu, W.; Xu, W.; Ding, T.; Guo, X. Fringe controls naive CD4(+)T cells differentiation through modulating notch signaling in asthmatic rat models (2012), PLoS ONE, 7, e47288.
Organisms: Rattus norvegicus
Protein: three Fringe homologues Lfng, Mfng, and Rfng
Natural substrates and products: [Notch]-fucose + UDP-alpha-D-N-acetylglucosamine -> [Notch]-(3-O-beta-D-N-acetylglucosaminyl)fucose + UDP
Function: malfunction (Lfng overexpression results in significantly decreased Th2 cytokine production in asthma, which is the same effect as the gamma-secretase inhibitor GSI treatment alone, but has an increased effect on Th1 cytokines than GSI treatment); physiological function (Fringe modulates Notch receptor expression and promotes the Notch signaling pathway through receptor-ligand binding, essential role of Fringe, overview. Notch signaling is more activated in asthmatic naive CD4+T cells than in control cells, and Lfng, but not Mfng or Rfng, partly inhibit Notch signaling in asthmatic naive CD4+T lymphocytes)
Source tissue: T-lymphocyte (expression levels of three Fringe homologues in naive CD4+T cells in asthmatic rats, overview. Radical Fringe (Rfng) is highly expressed, whereas both Lunatic Fringe (Lfng) and Manic Fringe (Mfng) are expressed at low levels)
Variants: gene silencing by Rfng-specific siRNA and overexpression of Lfng or Mfng in asthmatic CD4+ T lymphocytes. Downregulation of Rfng and overexpression of Lfng or Mfng enhance Th1 cytokines but suppress Th2 cytokine production, overview
Names used: Fringe; LFNG; Lunatic Fringe; Manic fringe; MFng; O-fucose-beta1,3-N-acetylglucosaminyltransferase; Radical Fringe; Rfng

Zhang, S.; Chung, W.C.; Wu, G.; Egan, S.E.; Miele, L.; Xu, K. Manic fringe promotes a claudin-low breast cancer phenotype through notch-mediated PIK3CG induction (2015), Cancer Res., 75, 1936-1943.
Organisms: Homo sapiens
Protein: MFNG (O00587) (gene MFNG)
Natural substrates and products: the enzyme modifies EGF repeats in the Notch extracellular domain
Function: malfunction (Mfng silencing in claudin-low breast cancer CLBC cell lines reduces cell migration, tumorsphere formation, and in vivo tumorigenicity associated with a decrease in the stem-like cell population. Lfng deficiency induces basal-like breast cancer); physiological function (manic fringe promotes a claudin-low breast cancer phenotype through notch-mediated phosphoinositide kinase PIK3CG induction. The enzyme functions as an oncogen in claudin-low breast cancer. Phosphoinossitide kinase Pik3cg is a direct target of enzyme Mfng-enhanced Notch signaling in claudin-low breast cancer)
Source tissue: breast cancer cell (manic fringe is highly expressed in claudin-low breast cancer); mammary gland; MDA-MB-231 cell
Names used: Manic fringe; MFng

Matsumoto, K.; Ishio, A.; Matsuno, K. O-Fucose glycan in Drosophila Notch signaling (2015), Glycosci. Biol. Med., 2015, 841-847.
Organisms: Drosophila melanogaster
Natural substrates and products: Drosophila Fringe glycosyltransferase adds GlcNAc specifically to the O-fucose residues of Notch transmembrane proteins
Function: malfunction (Fringe-dependent Notch signaling is disrupted in a nac and Efr double mutant, reduction of Notch signaling may account for the developmental defects associated with CDG IIc); metabolism (Fringe-dependent Notch signaling, overview); physiological function (Drosophila Fringe is a glycosyltransferase, which adds GlcNAc specifically to the O-fucose residues on EGF-like repeats of Notch protein. The O-fucose is important as an acceptor for GlcNAc. The GlcNAc modification modulates the binding between Notch and two different ligands for Notch. This modulation of Notch-ligand interaction is required for region-specific activation of Notch signaling, which is essential for morphogenesis of various organs)
Localisation: Golgi apparatus

Azam, S.; Akhunzada, M. Structure and dynamic studies of lunatic, manic and radical fringe (2013), J. Mol. Liq., 188, 186-195.
Organisms: Homo sapiens
Protein: MFNG (O00587), LFNG (Q8NES3), RFNG (Q9Y644) (MFNG (O00587): gene MFNG; LFNG (Q8NES3): gene lfng; RFNG (Q9Y644): gene Rfng)
Natural substrates and products: the enzyme transfers beta-D-N-acetylglucosaminyl residues to EGF repeats of Notch proteins, Notch receptors and ligands are transmembrane proteins
Function: evolution (the enzyme belongs to the family of glycosyltransferases. Binding to UDP and presence of DxD motif are two significant characteristics of glycosyltransferases); enzyme structure modelling using Mus musculus manic fringe crystal structure, PDB ID 2J0A, as template, comparison with the other human fringe enzymes, overview. Homology modeling and molecular dynamics simulation, overview; physiological function (the enzyme adds N-acetylglucoseamine to O-linked fucose on epidermal growth factor repeats of Notch. Fringe is a Golgi resident glycosyltransferase that requires a specific DxD active site motif to function. It specifically binds to uridinediphosphate (UDP))
Localisation: extracellular (fringe is a secreted protein)
Subunits: enzyme structure homology modelling using Mus musculus manic fringe crystal structure, PDB ID 2J0A, as template, comparison with the other human fringe enzymes, overview
Cloning: gene Lfng, Lfng is located at 7p22 arm of human chromosome; gene Mfng, Mfng maps to human chromosome 22q13.1; gene Rfng, Rfng is localized at 17q25 arm of human chromosome
Names used: Fringe; Lunatic Fringe; Manic fringe; O-fucosylpeptide-3-beta-N-acetylglucosaminyltransferase; Radical Fringe

Zhang, S.; Chung, W.C.; Wu, G.; Egan, S.E.; Xu, K. Tumor-suppressive activity of lunatic fringe in prostate through differential modulation of Notch receptor activation (2014), Neoplasia, 16, 158-167.
Organisms: Homo sapiens, Mus musculus
Protein: LFNG (Q8NES3) (gene lfng) [Homo sapiens]; Mfng (O09008) (gene lfng) [Mus musculus]
Natural substrates and products: the enzyme adds N-acetylglucosamine to O-linked fucose residues on epidermal growth factor repeats of Notch [Homo sapiens]; the enzyme adds N-acetylglucosamine to O-linked fucose residues on epidermal growth factor repeats of Notch. Lfng inhibits activation of Notch1 and Notch4 in basal cells of the mouse prostate gland while enhancing Notch3 activation [Mus musculus]
Function: malfunction (deletion of Lfng in mice causes altered Notch activation in the prostate, associated with elevated accumulation of Notch1, Notch2, and Notch4 intracellular domains, decreased levels of the putative Notch3 intracellular fragment, as well as increased expression of Hes1, Hes5, and Hey2. Loss of Lfng results in expansion of the basal layer, increased proliferation of both luminal and basal cells, and ultimately, prostatic intraepithelial neoplasia. The Lfng-null prostate shows down-regulation of prostatic tumor suppressor gene NKX3.1 and increased androgen receptor expression. Deletion of Lfng caused dysregulation of Notch signaling in the prostate. Increased epithelial proliferation and prostatic intraepithelial neoplasia in the Lfng-null mutant gland) [Mus musculus]; malfunction (knockdown of LFNG in DU-145 prostate cancer cells leads to expansion of CD44+CD24- and CD49f+CD24- stem/progenitor-like cell population associated with enhanced prostatosphere-forming capacity. The Lfng-null prostate shows down-regulation of prostatic tumor suppressor gene NKX3.1 and increased androgen receptor expression) [Homo sapiens]; expression of LFNG and NKX3.1 are positively correlated in publically available human prostate cancer data sets [Homo sapiens]; physiological function (fringe genes code for O-fucosylpeptide 3-beta-N-acetylglucosaminyltransferases that can add N-acetylglucosamine to O-linked fucose residues on epidermal growth factor repeats of Notch. This modification modulates specificity and sensitivity of Notch receptors for different ligands. Therefore, fringes are powerful regulators of ligand-mediated Notch signaling. Tumor-suppressive activity of lunatic fringe in prostate through differential modulation of Notch receptor activation. The enzyme plays a critical role in regulation of prostate epithelial differentiation and proliferation, as well as in prostate tumor suppression) [Mus musculus, Homo sapiens]
Source tissue: DU-145 cell [Homo sapiens]; epithelial cell [Mus musculus, Homo sapiens]; prostate (expression of Lfng in the prostate is relatively low compared with manic fringe and radical fringe but more restricted to basal epithelium) [Mus musculus, Homo sapiens]; prostate cancer cell [Mus musculus, Homo sapiens]
Variants: construction of Lfng-/- mice [Mus musculus]; enzyme knockout by LFNG-small hairpin RNA (shRNA) construct in retroviral red fluorescent protein (RFP) vector targeting 5'-AGCAGGTGACGCTGAGCTACGGTATGTTT- 3' sequences of the human LFNG gene [Homo sapiens]
Cloning: gene LFNG, quantitative RT-PCR enzyme expression analysis [Mus musculus, Homo sapiens]
Names used: LFNG [Mus musculus, Homo sapiens]; Lunatic Fringe [Mus musculus, Homo sapiens]

Serth, K.; Schuster-Gossler, K.; Kremmer, E.; Hansen, B.; Marohn-Köhn, B.; Gossler, A. O-Fucosylation of DLL3 is required for its function during somitogenesis (2015), PLoS ONE, 10, e0123776.
Organisms: Mus musculus
Protein: Lfng (O09010) (gene lfng)
Natural substrates and products: the enzyme interacts with Delta-like 3 (DLL3), a member of the DSL family of Notch ligands, epidermal growth factor like repeats 2 and 5 of DLL3 are O-fucosylated at consensus sites for peptide-O-fucosyltransferase POFUT1, EC 2.4.1.221
Substrates and products: Delta-like 3 is O-fucosylated at epidermal growth factor repeats two and five, and the fucosylated protein is a substrate for FNG proteins in cultured cells, the O-fucose-linked residues in EGF 2 and/or 5 are elongated by fringe protein, enzyme LFNG. Recognition of DLL3 by LFNG also does not depend on the presence of O-linked fucose
Function: malfunction (loss of the DSL protein DLL3 in the mouse results in severe somite patterning defects, which are virtually indistinguishable from the defects in mice that lack the enzyme lunatic fringe. Embryos double homozygous for null mutations in Dll3 and Lfng are phenotypically indistinguishable from the single mutants supporting a potential common function. Mutation of the O-fucosylation sites in DLL3 does not disrupt the interaction of DLL3 with LFNG or full length Notch1or DLL1, and O-fucosylation-deficient DLL3 can still inhibit Notch in cis in vitro. In contrast to wild type DLL3, O-fucosylation-deficient DLL3 cannot compensate for the loss of endogenous DLL3 during somitogenesis in the embryo); physiological function (enzyme lunatic fringe is a glycosyltransferase involved in modifying Notch signaling. modification of DLL3 by O-linked fucose via the action of enzyme lunatic fringe is essential for its function during somitogenesis)
Localisation: Golgi apparatus; trans-Golgi network
Cloning: coexpression of Flag-tagged DLL3 and HA-tagged LFNG in CHO cells, the two proteins coprecipitate
Names used: LFNG; Lunatic Fringe

Pandey, A.; Harvey, B.M.; Lopez, M.F.; Ito, A.; Haltiwanger, R.S.; Jafar-Nejad, H. Glycosylation of specific Notch EGF repeats by O-Fut1 and Fringe regulates Notch signaling in Drosophila (2019), Cell Rep., 29, 2054-2066 .
Organisms: Drosophila sp. (in: flies)
Natural substrates and products: UDP-GlcNAc + Notch epidermal growth factor-like sequence repeat-O-fucose -> UDP + ? (the enzyme (Fringe) regulates fly Notch signaling by adding GlcNAc to O-fucose on Notch epidermal growth factor-like sequence repeats EGF8, -9, and -12)
Function: physiological function (the enzyme (Fringe) regulates fly Notch signaling by adding GlcNAc to O-fucose on Notch EGF8, -9, and -12. Fringe-modified EGF8, -9, and -12 promote Delta-Notch signaling in wing vein formation. Fringe-modified EGF8 and -12 prevent cis-inhibition of Serrate by Notch in vivo)
Names used: fringe glycosyltransferase